N-[2-chloro-6-(4-chloro-1H-pyrrol-3-yl)phenyl]hydroxylamine (cpd33140) in ModelSEED biochemistry

formula C10H8Cl2N2O, charge 0, mass 243.092; SMILES ONc1c(Cl)cccc1-c1c[nH]cc1Cl; InChIKey LWROVQUNUGNVMU-UHFFFAOYSA-N

MetaCyc CPD-15917

Formed in:
- O2 + H+ + 3-chloro-4-(2-amino-3-chlorophenyl)pyrrole + NADH-P-OR-NOP <=> H2O + NAD-P-OR-NOP + N-[2-chloro-6-(4-chloro-1H-pyrrol-3-yl)phenyl]hydroxylamine (rxn41326)
Consumed in:
- NAD-P-OR-NOP + N-[2-chloro-6-(4-chloro-1H-pyrrol-3-yl)phenyl]hydroxylamine <=> H+ + NADH-P-OR-NOP + 3-chloro-4-(3-chloro-2-nitrosophenyl)-1H-pyrrole (rxn46648)